D-beta-lysine + L-lysyl-[protein] + ATP = N(6)-((3R)-3,6-diaminohexanoyl)-L-lysyl-[protein] + AMP + diphosphate + H(+)
Rhea reaction RHEA:83435

Left side:
- D-beta-lysine [(3R)-3,6-diammoniohexanoate(1+)]: CHEBI:84138; formula C6H15N2O2, charge 1; SMILES [NH3+]CCC[C@@H]([NH3+])CC(=O)[O-]
- L-lysyl-[protein]: GENERIC:9752; reactive part L-lysine residue (CHEBI:29969)
- ATP [ATP(4−)]: CHEBI:30616; formula C10H12N5O13P3, charge -4; SMILES Nc1ncnc2c1ncn2[C@@H]1O[C@H](COP(=O)([O-])OP(=O)([O-])OP(=O)([O-])[O-])[C@@H](O)[C@H]1O
Right side:
- N(6)-((3R)-3,6-diaminohexanoyl)-L-lysyl-[protein]: GENERIC:20131; reactive part N(6)-((3R)-3,6-diaminohexanoyl)-L-lysine residue (CHEBI:156053)
- AMP [adenosine 5'-monophosphate(2−)]: CHEBI:456215; formula C10H12N5O7P, charge -2; SMILES Nc1ncnc2c1ncn2[C@@H]1O[C@H](COP(=O)([O-])[O-])[C@@H](O)[C@H]1O
- diphosphate [diphosphate(3−)]: CHEBI:33019; formula HO7P2, charge -3; SMILES O=P([O-])([O-])OP(=O)([O-])O
- H(+) [hydron]: CHEBI:15378; formula H, charge 1; SMILES [H+]
Reaction SMILES (left to right): [NH3+]CCC[C@@H]([NH3+])CC(=O)[O-].*N[C@@H](CCCC[NH3+])C(*)=O.NC1=NC=NC2=C1N=CN2[C@@H]1O[C@H](COP(=O)([O-])OP(=O)([O-])OP(=O)([O-])[O-])[C@@H](O)[C@H]1O>>*N[C@@H](CCCCNC(=O)C[C@H]([NH3+])CCC[NH3+])C(*)=O.NC1=NC=NC2=C1N=CN2[C@@H]1O[C@H](COP(=O)([O-])[O-])[C@@H](O)[C@H]1O.O=P([O-])([O-])OP(=O)([O-])O.[H+]
Status: approved, chemically balanced.
Gene Ontology function: GO:0052868 protein-lysine lysyltransferase activity
Cross-references: EcoCyc RXN0-6999; MetaCyc RXN0-6999

Enzymes curated in Swiss-Prot (86 proteins, 86 organisms):
- Escherichia coli (strain K12): epmA, Elongation factor P--(R)-beta-lysine ligase (P0A8N7; physiological direction left-to-right; experimental; PMID:21841797, PMID:22128152)
- Actinobacillus succinogenes (strain ATCC 55618 / DSM 22257 / CCUG 43843 / 130Z): epmA, Elongation factor P--(R)-beta-lysine ligase (A6VQ84; physiological direction left-to-right; by sequence model)
- Avibacterium paragallinarum (Haemophilus gallinarum): epmA, Elongation factor P--(R)-beta-lysine ligase (Q9ZIY0; physiological direction left-to-right; by sequence model)
- Baumannia cicadellinicola subsp. Homalodisca coagulata: epmA, Elongation factor P--(R)-beta-lysine ligase (Q1LSP8; physiological direction left-to-right; by sequence model)
- Buchnera aphidicola subsp. Acyrthosiphon pisum (strain 5A): epmA, Elongation factor P--(R)-beta-lysine ligase (B8D8E5; physiological direction left-to-right; by sequence model)
- Buchnera aphidicola subsp. Acyrthosiphon pisum (strain APS) (Acyrthosiphon pisum symbiotic bacterium): epmA, Elongation factor P--(R)-beta-lysine ligase (P57642; physiological direction left-to-right; by sequence model)
- Buchnera aphidicola subsp. Acyrthosiphon pisum (strain Tuc7): epmA, Elongation factor P--(R)-beta-lysine ligase (B8D8A2; physiological direction left-to-right; by sequence model)
- Buchnera aphidicola subsp. Baizongia pistaciae (strain Bp): epmA, Elongation factor P--(R)-beta-lysine ligase (Q89A27; physiological direction left-to-right; by sequence model)
- Buchnera aphidicola subsp. Schizaphis graminum (strain Sg): epmA, Elongation factor P--(R)-beta-lysine ligase (Q9Z614; physiological direction left-to-right; by sequence model)
- Citrobacter koseri (strain ATCC BAA-895 / CDC 4225-83 / SGSC4696): epmA, Elongation factor P--(R)-beta-lysine ligase (A8AMP1; physiological direction left-to-right; by sequence model)
- Edwardsiella ictaluri (strain 93-146): epmA, Elongation factor P--(R)-beta-lysine ligase (C5BDL9; physiological direction left-to-right; by sequence model)
- Enterobacter sp. (strain 638): epmA, Elongation factor P--(R)-beta-lysine ligase (A4W5Q2; physiological direction left-to-right; by sequence model)
- Erwinia tasmaniensis (strain DSM 17950 / CFBP 7177 / CIP 109463 / NCPPB 4357 / Et1/99): epmA, Elongation factor P--(R)-beta-lysine ligase (B2VCV6; physiological direction left-to-right; by sequence model)
- Escherichia coli (strain 55989 / EAEC): epmA, Elongation factor P--(R)-beta-lysine ligase (B7LC16; physiological direction left-to-right; by sequence model)
- Escherichia coli (strain ATCC 8739 / DSM 1576 / NBRC 3972 / NCIMB 8545 / WDCM 00012 / Crooks): epmA, Elongation factor P--(R)-beta-lysine ligase (B1ITP1; physiological direction left-to-right; by sequence model)
- Escherichia coli (strain K12 / DH10B): epmA, Elongation factor P--(R)-beta-lysine ligase (B1XDQ9; physiological direction left-to-right; by sequence model)
- Escherichia coli (strain K12 / MC4100 / BW2952): epmA, Elongation factor P--(R)-beta-lysine ligase (C5A1E9; physiological direction left-to-right; by sequence model)
- Escherichia coli (strain SE11): epmA, Elongation factor P--(R)-beta-lysine ligase (B6I264; physiological direction left-to-right; by sequence model)
- Escherichia coli (strain SMS-3-5 / SECEC): epmA, Elongation factor P--(R)-beta-lysine ligase (B1LQH8; physiological direction left-to-right; by sequence model)
- Escherichia coli (strain UTI89 / UPEC): epmA, Elongation factor P--(R)-beta-lysine ligase (Q1R3A2; physiological direction left-to-right; by sequence model)
- Escherichia coli O127:H6 (strain E2348/69 / EPEC): epmA, Elongation factor P--(R)-beta-lysine ligase (B7UPX7; physiological direction left-to-right; by sequence model)
- Escherichia coli O139:H28 (strain E24377A / ETEC): epmA, Elongation factor P--(R)-beta-lysine ligase (A7ZV28; physiological direction left-to-right; by sequence model)
- Escherichia coli O157:H7: epmA, Elongation factor P--(R)-beta-lysine ligase (P0A8N9; physiological direction left-to-right; by sequence model)
- Escherichia coli O157:H7 (strain EC4115 / EHEC): epmA, Elongation factor P--(R)-beta-lysine ligase (B5Z2G6; physiological direction left-to-right; by sequence model)
- Escherichia coli O17:K52:H18 (strain UMN026 / ExPEC): epmA, Elongation factor P--(R)-beta-lysine ligase (B7NG94; physiological direction left-to-right; by sequence model)
- Escherichia coli O45:K1 (strain S88 / ExPEC): epmA, Elongation factor P--(R)-beta-lysine ligase (B7MKW2; physiological direction left-to-right; by sequence model)
- Escherichia coli O6:H1 (strain CFT073 / ATCC 700928 / UPEC): epmA, Elongation factor P--(R)-beta-lysine ligase (P0A8N8; physiological direction left-to-right; by sequence model)
- Escherichia coli O6:K15:H31 (strain 536 / UPEC): epmA, Elongation factor P--(R)-beta-lysine ligase (Q0T9N4; physiological direction left-to-right; by sequence model)
- Escherichia coli O7:K1 (strain IAI39 / ExPEC): epmA, Elongation factor P--(R)-beta-lysine ligase (B7NTL6; physiological direction left-to-right; by sequence model)
- Escherichia coli O8 (strain IAI1): epmA, Elongation factor P--(R)-beta-lysine ligase (B7M8S0; physiological direction left-to-right; by sequence model)
- Escherichia coli O81 (strain ED1a): epmA, Elongation factor P--(R)-beta-lysine ligase (B7MSX2; physiological direction left-to-right; by sequence model)
- Escherichia coli O9:H4 (strain HS): epmA, Elongation factor P--(R)-beta-lysine ligase (A8A7Q4; physiological direction left-to-right; by sequence model)
- Escherichia fergusonii (strain ATCC 35469 / DSM 13698 / CCUG 18766 / IAM 14443 / JCM 21226 / LMG 7866 / NBRC 102419 / NCTC 12128 / CDC 0568-73): epmA, Elongation factor P--(R)-beta-lysine ligase (B7LLT9; physiological direction left-to-right; by sequence model)
- Haemophilus ducreyi (strain 35000HP / ATCC 700724): epmA, Elongation factor P--(R)-beta-lysine ligase (Q7VPM9; physiological direction left-to-right; by sequence model)
- Haemophilus influenzae (strain ATCC 51907 / DSM 11121 / KW20 / Rd): epmA, Elongation factor P--(R)-beta-lysine ligase (P43826; physiological direction left-to-right; by sequence model)
- Haemophilus influenzae (strain PittEE): epmA, Elongation factor P--(R)-beta-lysine ligase (A5UDN8; physiological direction left-to-right; by sequence model)
- Haemophilus influenzae (strain PittGG): epmA, Elongation factor P--(R)-beta-lysine ligase (A5UHY5; physiological direction left-to-right; by sequence model)
- Hamiltonella defensa subsp. Acyrthosiphon pisum (strain 5AT): epmA, Elongation factor P--(R)-beta-lysine ligase (C4K3U1; physiological direction left-to-right; by sequence model)
- Histophilus somni (strain 129Pt) (Haemophilus somnus): epmA, Elongation factor P--(R)-beta-lysine ligase (Q0I4V7; physiological direction left-to-right; by sequence model)
- Histophilus somni (strain 2336) (Haemophilus somnus): epmA, Elongation factor P--(R)-beta-lysine ligase (B0USM2; physiological direction left-to-right; by sequence model)
- Klebsiella pneumoniae subsp. pneumoniae (strain ATCC 700721 / MGH 78578): epmA, Elongation factor P--(R)-beta-lysine ligase (A6TH74; physiological direction left-to-right; by sequence model)
- Klebsiella variicola (strain 342) (Klebsiella pneumoniae): epmA, Elongation factor P--(R)-beta-lysine ligase (B5Y345; physiological direction left-to-right; by sequence model)
- Mannheimia succiniciproducens (strain KCTC 0769BP / MBEL55E): epmA, Elongation factor P--(R)-beta-lysine ligase (Q65S20; physiological direction left-to-right; by sequence model)
- Pasteurella multocida (strain Pm70): epmA, Elongation factor P--(R)-beta-lysine ligase (P57824; physiological direction left-to-right; by sequence model)
- Pectobacterium atrosepticum (strain SCRI 1043 / ATCC BAA-672) (Erwinia carotovora subsp. atroseptica): epmA, Elongation factor P--(R)-beta-lysine ligase (Q6D033; physiological direction left-to-right; by sequence model)
- Pectobacterium carotovorum subsp. carotovorum (strain PC1): epmA, Elongation factor P--(R)-beta-lysine ligase (C6DFN3; physiological direction left-to-right; by sequence model)
- Photobacterium profundum (strain SS9): epmA, Elongation factor P--(R)-beta-lysine ligase (Q6LM16; physiological direction left-to-right; by sequence model)
- Photorhabdus laumondii subsp. laumondii (strain DSM 15139 / CIP 105565 / TT01) (Photorhabdus luminescens subsp. laumondii): epmA, Elongation factor P--(R)-beta-lysine ligase (Q7MZY6; physiological direction left-to-right; by sequence model)
- Proteus mirabilis (strain HI4320): epmA, Elongation factor P--(R)-beta-lysine ligase (B4EWY8; physiological direction left-to-right; by sequence model)
- Pseudoalteromonas translucida (strain TAC 125): epmA, Elongation factor P--(R)-beta-lysine ligase (Q3IFP4; physiological direction left-to-right; by sequence model)
- Salmonella agona (strain SL483): epmA, Elongation factor P--(R)-beta-lysine ligase (B5F2M2; physiological direction left-to-right; by sequence model)
- Salmonella arizonae (strain ATCC BAA-731 / CDC346-86 / RSK2980): epmA, Elongation factor P--(R)-beta-lysine ligase (A9MFQ6; physiological direction left-to-right; by sequence model)
- Salmonella choleraesuis (strain SC-B67): epmA, Elongation factor P--(R)-beta-lysine ligase (Q57GN3; physiological direction left-to-right; by sequence model)
- Salmonella dublin (strain CT_02021853): epmA, Elongation factor P--(R)-beta-lysine ligase (B5FRL4; physiological direction left-to-right; by sequence model)
- Salmonella enteritidis PT4 (strain P125109): epmA, Elongation factor P--(R)-beta-lysine ligase (B5R019; physiological direction left-to-right; by sequence model)
- Salmonella gallinarum (strain 287/91 / NCTC 13346): epmA, Elongation factor P--(R)-beta-lysine ligase (B5R9A5; physiological direction left-to-right; by sequence model)
- Salmonella heidelberg (strain SL476): epmA, Elongation factor P--(R)-beta-lysine ligase (B4TF92; physiological direction left-to-right; by sequence model)
- Salmonella newport (strain SL254): epmA, Elongation factor P--(R)-beta-lysine ligase (B4T2Q3; physiological direction left-to-right; by sequence model)
- Salmonella paratyphi A (strain AKU_12601): epmA, Elongation factor P--(R)-beta-lysine ligase (B5BKG8; physiological direction left-to-right; by sequence model)
- Salmonella paratyphi A (strain ATCC 9150 / SARB42): epmA, Elongation factor P--(R)-beta-lysine ligase (Q5PLH2; physiological direction left-to-right; by sequence model)
- Salmonella paratyphi B (strain ATCC BAA-1250 / SPB7): epmA, Elongation factor P--(R)-beta-lysine ligase (A9N413; physiological direction left-to-right; by sequence model)
- Salmonella paratyphi C (strain RKS4594): epmA, Elongation factor P--(R)-beta-lysine ligase (C0Q6B6; physiological direction left-to-right; by sequence model)
- Salmonella schwarzengrund (strain CVM19633): epmA, Elongation factor P--(R)-beta-lysine ligase (B4TSD9; physiological direction left-to-right; by sequence model)
- Salmonella typhi: epmA, Elongation factor P--(R)-beta-lysine ligase (Q8Z197; physiological direction left-to-right; by sequence model)
- Salmonella typhimurium (strain LT2 / SGSC1412 / ATCC 700720): epmA, Elongation factor P--(R)-beta-lysine ligase (Q9ZJ12; physiological direction left-to-right; curator inference; PMID:20670890)
- Serratia proteamaculans (strain 568): epmA, Elongation factor P--(R)-beta-lysine ligase (A8G8T8; physiological direction left-to-right; by sequence model)
- Shigella boydii serotype 18 (strain CDC 3083-94 / BS512): epmA, Elongation factor P--(R)-beta-lysine ligase (B2TY33; physiological direction left-to-right; by sequence model)
- Shigella flexneri: epmA, Elongation factor P--(R)-beta-lysine ligase (P0A8P0; physiological direction left-to-right; by sequence model)
- Shigella flexneri serotype 5b (strain 8401): epmA, Elongation factor P--(R)-beta-lysine ligase (Q0SXC1; physiological direction left-to-right; by sequence model)
- Sodalis glossinidius (strain morsitans): epmA, Elongation factor P--(R)-beta-lysine ligase (Q2NW90; physiological direction left-to-right; by sequence model)
- Vibrio atlanticus (strain LGP32) (Vibrio splendidus (strain Mel32)): epmA, Elongation factor P--(R)-beta-lysine ligase (B7VHR8; physiological direction left-to-right; by sequence model)
- Vibrio campbellii (strain ATCC BAA-1116): epmA, Elongation factor P--(R)-beta-lysine ligase (A7MX66; physiological direction left-to-right; by sequence model)
- Vibrio cholerae serotype O1 (strain ATCC 39315 / El Tor Inaba N16961): epmA, Elongation factor P--(R)-beta-lysine ligase (Q9KNS6; physiological direction left-to-right; by sequence model)
- Vibrio parahaemolyticus serotype O3:K6 (strain RIMD 2210633): epmA, Elongation factor P--(R)-beta-lysine ligase (Q87KY6; physiological direction left-to-right; by sequence model)
- Vibrio vulnificus (strain CMCP6): epmA, Elongation factor P--(R)-beta-lysine ligase (Q8DCX0; physiological direction left-to-right; by sequence model)
- Vibrio vulnificus (strain YJ016): epmA, Elongation factor P--(R)-beta-lysine ligase (Q7MGX9; physiological direction left-to-right; by sequence model)
- Yersinia enterocolitica serotype O:8 / biotype 1B (strain NCTC 13174 / 8081): epmA, Elongation factor P--(R)-beta-lysine ligase (A1JIQ4; physiological direction left-to-right; by sequence model)
- Yersinia pestis: epmA, Elongation factor P--(R)-beta-lysine ligase (Q8ZIX3; physiological direction left-to-right; by sequence model)
- Yersinia pestis (strain Pestoides F): epmA, Elongation factor P--(R)-beta-lysine ligase (A4TRQ1; physiological direction left-to-right; by sequence model)
- Yersinia pestis bv. Antiqua (strain Angola): epmA, Elongation factor P--(R)-beta-lysine ligase (A9QYP2; physiological direction left-to-right; by sequence model)
- Yersinia pestis bv. Antiqua (strain Antiqua): epmA, Elongation factor P--(R)-beta-lysine ligase (Q1C0Y9; physiological direction left-to-right; by sequence model)
- Yersinia pestis bv. Antiqua (strain Nepal516): epmA, Elongation factor P--(R)-beta-lysine ligase (Q1CEE4; physiological direction left-to-right; by sequence model)
- Yersinia pseudotuberculosis serotype I (strain IP32953): epmA, Elongation factor P--(R)-beta-lysine ligase (Q66FC6; physiological direction left-to-right; by sequence model)
- Yersinia pseudotuberculosis serotype IB (strain PB1/+): epmA, Elongation factor P--(R)-beta-lysine ligase (B2K1Z3; physiological direction left-to-right; by sequence model)
- Yersinia pseudotuberculosis serotype O:1b (strain IP 31758): epmA, Elongation factor P--(R)-beta-lysine ligase (A7FMZ1; physiological direction left-to-right; by sequence model)
- Yersinia pseudotuberculosis serotype O:3 (strain YPIII): epmA, Elongation factor P--(R)-beta-lysine ligase (B1JMQ1; physiological direction left-to-right; by sequence model)

Literature: PMID:21841797, PMID:22128152
